Caption: The carbon shunting model of hepatic steatosis in FKBP52-deficient mice. Under HF-diet conditions, an excess of glycerol and FFAs are generated by peripheral hydrolysis. In WT mice (A), the excess glycerol enters the gluconeogenesis pathway as GAPDH through the initial actions of glycerol kinase (data not shown). FFAs simultaneously promote glucose production by increasing the expression and activity of PDK4, which along with PEPCK and G6Pase are also up-regulated by GC activation of GR. In FKBP52-deficient mice subjected to HF (B), reduced GR activity at PEPCK and G6Pase leads to reduced utilization of the glycerol-derived carbons for glucose synthesis, whereas reduced GR activity at PDK4 causes derepression of the PDC (data not shown). Thus, FKBP52 loss under HF causes a shunting of three-carbon substrates to pyruvate, leading to elevated lipid synthesis and increased susceptibility to hepatic steatosis. Contributing to the steatotic phenotype is stimulation of lipogenesis by hyperinsulinemia (data not shown). *, Although a reduction of intrinsic hepatic glucose production is proposed in these mice, serum hyperglycemia is observed that may result from secondary peripheral insulin resistance (untested).
Paper: Susceptibility to Diet-Induced Hepatic Steatosis and Glucocorticoid Resistance in FK506-Binding Protein 52-Deficient Mice. Manya Warrier, et al. Endocrinology. 2010 Jul;151(7):3225-3236. PMC2903936, F7
Pathway figure: The carbon shunting model of hepatic steatosis in FKBP52-deficient mice
